dapoxetine
Rattus norvegicus, Comparative Toxicogenomics Database, MeSH C080598

Interactions in context:
- dapoxetine inhibits the reaction [Testosterone results in increased expression of AR mRNA] (PMID 27687055)
- dapoxetine inhibits the reaction [Testosterone results in decreased expression of BAX protein] (PMID 27687055)
- dapoxetine inhibits the reaction [Testosterone results in increased expression of BCL2 protein] (PMID 27687055)
- dapoxetine inhibits the reaction [Testosterone results in decreased expression of CASP3 protein modified form] (PMID 27687055)
- dapoxetine inhibits the reaction [Testosterone results in increased expression of NOS2 protein] (PMID 27687055)
- dapoxetine inhibits the reaction [Testosterone results in increased expression of PCNA mRNA] (PMID 27687055)
- dapoxetine inhibits the reaction [Testosterone results in increased expression of PTGS2 protein] (PMID 27687055)
- dapoxetine inhibits the reaction [Testosterone results in increased expression of TNF protein] (PMID 27687055)
